RGS6 (Homo sapiens): relations recorded in INOH
Pathway Commons derived these pairs by rule from the database's reactions. Any PMIDs belong to those reactions, and may not test the pair. Where INOH names a whole class, such as kinases, every member is listed, tested or not.

RGS6 is in a complex with GNAI1 [PMID 14762218]; GNAI2 [PMID 14762218]; GNAQ [PMID 14762218]; GNAS [PMID 14762218].